2,4-Dichlorophenoxyacetic Acid
Platichthys flesus, Comparative Toxicogenomics Database, MeSH D015084

Interactions in context:
- [Herbicides co-treated with 1-aminomethylphosphonic acid co-treated with mecoprop co-treated with acetochlor co-treated with 2,4-Dichlorophenoxyacetic Acid] results in increased expression of A2M mRNA (PMID 20566314)
- [Herbicides co-treated with 1-aminomethylphosphonic acid co-treated with mecoprop co-treated with acetochlor co-treated with 2,4-Dichlorophenoxyacetic Acid] results in increased expression of ACTG1 mRNA (PMID 20566314)
- [Herbicides co-treated with 1-aminomethylphosphonic acid co-treated with mecoprop co-treated with acetochlor co-treated with 2,4-Dichlorophenoxyacetic Acid] results in decreased expression of AHSG mRNA (PMID 20566314)
- [Herbicides co-treated with 1-aminomethylphosphonic acid co-treated with mecoprop co-treated with acetochlor co-treated with 2,4-Dichlorophenoxyacetic Acid] results in decreased expression of ANTIPROT1 mRNA (PMID 20566314)
- [Herbicides co-treated with 1-aminomethylphosphonic acid co-treated with mecoprop co-treated with acetochlor co-treated with 2,4-Dichlorophenoxyacetic Acid] results in decreased expression of APOB mRNA (PMID 20566314)
- [Herbicides co-treated with 1-aminomethylphosphonic acid co-treated with mecoprop co-treated with acetochlor co-treated with 2,4-Dichlorophenoxyacetic Acid] results in decreased expression of APOC1 mRNA (PMID 20566314)
- [Herbicides co-treated with 1-aminomethylphosphonic acid co-treated with mecoprop co-treated with acetochlor co-treated with 2,4-Dichlorophenoxyacetic Acid] results in increased expression of APOEA mRNA (PMID 20566314)
- [Herbicides co-treated with 1-aminomethylphosphonic acid co-treated with mecoprop co-treated with acetochlor co-treated with 2,4-Dichlorophenoxyacetic Acid] results in increased expression of APOH mRNA (PMID 20566314)
- [Herbicides co-treated with 1-aminomethylphosphonic acid co-treated with mecoprop co-treated with acetochlor co-treated with 2,4-Dichlorophenoxyacetic Acid] results in increased expression of ASPDH mRNA (PMID 20566314)
- [Herbicides co-treated with 1-aminomethylphosphonic acid co-treated with mecoprop co-treated with acetochlor co-treated with 2,4-Dichlorophenoxyacetic Acid] results in decreased expression of ATP5MC3 mRNA (PMID 20566314)
- [Herbicides co-treated with 1-aminomethylphosphonic acid co-treated with mecoprop co-treated with acetochlor co-treated with 2,4-Dichlorophenoxyacetic Acid] results in decreased expression of BHMT mRNA (PMID 20566314)
- [Herbicides co-treated with 1-aminomethylphosphonic acid co-treated with mecoprop co-treated with acetochlor co-treated with 2,4-Dichlorophenoxyacetic Acid] results in increased expression of C1R mRNA (PMID 20566314)
- [Herbicides co-treated with 1-aminomethylphosphonic acid co-treated with mecoprop co-treated with acetochlor co-treated with 2,4-Dichlorophenoxyacetic Acid] results in increased expression of CHT10 mRNA (PMID 20566314)
- [Herbicides co-treated with 1-aminomethylphosphonic acid co-treated with mecoprop co-treated with acetochlor co-treated with 2,4-Dichlorophenoxyacetic Acid] results in decreased expression of CORO2A mRNA (PMID 20566314)
- [Herbicides co-treated with 1-aminomethylphosphonic acid co-treated with mecoprop co-treated with acetochlor co-treated with 2,4-Dichlorophenoxyacetic Acid] results in increased expression of COX7C mRNA (PMID 20566314)
- [Herbicides co-treated with 1-aminomethylphosphonic acid co-treated with mecoprop co-treated with acetochlor co-treated with 2,4-Dichlorophenoxyacetic Acid] results in decreased expression of CYP2K5 mRNA (PMID 20566314)
- [Herbicides co-treated with 1-aminomethylphosphonic acid co-treated with mecoprop co-treated with acetochlor co-treated with 2,4-Dichlorophenoxyacetic Acid] results in decreased expression of EEF2 mRNA (PMID 20566314)
- [Herbicides co-treated with 1-aminomethylphosphonic acid co-treated with mecoprop co-treated with acetochlor co-treated with 2,4-Dichlorophenoxyacetic Acid] results in decreased expression of F11 mRNA (PMID 20566314)
- [Herbicides co-treated with 1-aminomethylphosphonic acid co-treated with mecoprop co-treated with acetochlor co-treated with 2,4-Dichlorophenoxyacetic Acid] results in decreased expression of F2 mRNA (PMID 20566314)
- [Herbicides co-treated with 1-aminomethylphosphonic acid co-treated with mecoprop co-treated with acetochlor co-treated with 2,4-Dichlorophenoxyacetic Acid] results in decreased expression of FGA mRNA (PMID 20566314)
- [Herbicides co-treated with 1-aminomethylphosphonic acid co-treated with mecoprop co-treated with acetochlor co-treated with 2,4-Dichlorophenoxyacetic Acid] results in decreased expression of FGB mRNA (PMID 20566314)
- [Herbicides co-treated with 1-aminomethylphosphonic acid co-treated with mecoprop co-treated with acetochlor co-treated with 2,4-Dichlorophenoxyacetic Acid] results in increased expression of FGB mRNA (PMID 20566314)
- [Herbicides co-treated with 1-aminomethylphosphonic acid co-treated with mecoprop co-treated with acetochlor co-treated with 2,4-Dichlorophenoxyacetic Acid] results in decreased expression of FGG mRNA (PMID 20566314)
- [Herbicides co-treated with 1-aminomethylphosphonic acid co-treated with mecoprop co-treated with acetochlor co-treated with 2,4-Dichlorophenoxyacetic Acid] results in decreased expression of GAMT mRNA (PMID 20566314)
- [Herbicides co-treated with 1-aminomethylphosphonic acid co-treated with mecoprop co-treated with acetochlor co-treated with 2,4-Dichlorophenoxyacetic Acid] results in decreased expression of HABP2 mRNA (PMID 20566314)
- [Herbicides co-treated with 1-aminomethylphosphonic acid co-treated with mecoprop co-treated with acetochlor co-treated with 2,4-Dichlorophenoxyacetic Acid] results in decreased expression of HS90B mRNA (PMID 20566314)
- [Herbicides co-treated with 1-aminomethylphosphonic acid co-treated with mecoprop co-treated with acetochlor co-treated with 2,4-Dichlorophenoxyacetic Acid] results in decreased expression of IGFALS mRNA (PMID 20566314)
- [Herbicides co-treated with 1-aminomethylphosphonic acid co-treated with mecoprop co-treated with acetochlor co-treated with 2,4-Dichlorophenoxyacetic Acid] results in increased expression of KLKB1 mRNA (PMID 20566314)
- [Herbicides co-treated with 1-aminomethylphosphonic acid co-treated with mecoprop co-treated with acetochlor co-treated with 2,4-Dichlorophenoxyacetic Acid] results in decreased expression of LECT2 mRNA (PMID 20566314)
- [Herbicides co-treated with 1-aminomethylphosphonic acid co-treated with mecoprop co-treated with acetochlor co-treated with 2,4-Dichlorophenoxyacetic Acid] results in decreased expression of MAT1A mRNA (PMID 20566314)
- [Herbicides co-treated with 1-aminomethylphosphonic acid co-treated with mecoprop co-treated with acetochlor co-treated with 2,4-Dichlorophenoxyacetic Acid] results in decreased expression of MDH1 mRNA (PMID 20566314)
- [Herbicides co-treated with 1-aminomethylphosphonic acid co-treated with mecoprop co-treated with acetochlor co-treated with 2,4-Dichlorophenoxyacetic Acid] results in decreased expression of MID1IP1 mRNA (PMID 20566314)
- [Herbicides co-treated with 1-aminomethylphosphonic acid co-treated with mecoprop co-treated with acetochlor co-treated with 2,4-Dichlorophenoxyacetic Acid] results in increased expression of MINPP1 mRNA (PMID 20566314)
- [Herbicides co-treated with 1-aminomethylphosphonic acid co-treated with mecoprop co-treated with acetochlor co-treated with 2,4-Dichlorophenoxyacetic Acid] results in increased expression of MIOX mRNA (PMID 20566314)
- [Herbicides co-treated with 1-aminomethylphosphonic acid co-treated with mecoprop co-treated with acetochlor co-treated with 2,4-Dichlorophenoxyacetic Acid] results in increased expression of PLG mRNA (PMID 20566314)
- [Herbicides co-treated with 1-aminomethylphosphonic acid co-treated with mecoprop co-treated with acetochlor co-treated with 2,4-Dichlorophenoxyacetic Acid] results in decreased expression of PRMT1 mRNA (PMID 20566314)
- [Herbicides co-treated with 1-aminomethylphosphonic acid co-treated with mecoprop co-treated with acetochlor co-treated with 2,4-Dichlorophenoxyacetic Acid] results in increased expression of RPL10A mRNA (PMID 20566314)
- [Herbicides co-treated with 1-aminomethylphosphonic acid co-treated with mecoprop co-treated with acetochlor co-treated with 2,4-Dichlorophenoxyacetic Acid] results in decreased expression of RPL21 mRNA (PMID 20566314)
- [Herbicides co-treated with 1-aminomethylphosphonic acid co-treated with mecoprop co-treated with acetochlor co-treated with 2,4-Dichlorophenoxyacetic Acid] results in increased expression of RPL22 mRNA (PMID 20566314)
- [Herbicides co-treated with 1-aminomethylphosphonic acid co-treated with mecoprop co-treated with acetochlor co-treated with 2,4-Dichlorophenoxyacetic Acid] results in decreased expression of RPL27 mRNA (PMID 20566314)
- [Herbicides co-treated with 1-aminomethylphosphonic acid co-treated with mecoprop co-treated with acetochlor co-treated with 2,4-Dichlorophenoxyacetic Acid] results in increased expression of RPL35A mRNA (PMID 20566314)
- [Herbicides co-treated with 1-aminomethylphosphonic acid co-treated with mecoprop co-treated with acetochlor co-treated with 2,4-Dichlorophenoxyacetic Acid] results in decreased expression of RPL7 mRNA (PMID 20566314)
- [Herbicides co-treated with 1-aminomethylphosphonic acid co-treated with mecoprop co-treated with acetochlor co-treated with 2,4-Dichlorophenoxyacetic Acid] results in increased expression of RPL8 mRNA (PMID 20566314)
- [Herbicides co-treated with 1-aminomethylphosphonic acid co-treated with mecoprop co-treated with acetochlor co-treated with 2,4-Dichlorophenoxyacetic Acid] results in increased expression of RPS11 mRNA (PMID 20566314)
- [Herbicides co-treated with 1-aminomethylphosphonic acid co-treated with mecoprop co-treated with acetochlor co-treated with 2,4-Dichlorophenoxyacetic Acid] results in decreased expression of RPS5 mRNA (PMID 20566314)
- [Herbicides co-treated with 1-aminomethylphosphonic acid co-treated with mecoprop co-treated with acetochlor co-treated with 2,4-Dichlorophenoxyacetic Acid] results in decreased expression of RPS8A mRNA (PMID 20566314)
- [Herbicides co-treated with 1-aminomethylphosphonic acid co-treated with mecoprop co-treated with acetochlor co-treated with 2,4-Dichlorophenoxyacetic Acid] results in increased expression of RS2 mRNA (PMID 20566314)
- [Herbicides co-treated with 1-aminomethylphosphonic acid co-treated with mecoprop co-treated with acetochlor co-treated with 2,4-Dichlorophenoxyacetic Acid] results in decreased expression of RSSA mRNA (PMID 20566314)
- [Herbicides co-treated with 1-aminomethylphosphonic acid co-treated with mecoprop co-treated with acetochlor co-treated with 2,4-Dichlorophenoxyacetic Acid] results in decreased expression of SC5D mRNA (PMID 20566314)
- [Herbicides co-treated with 1-aminomethylphosphonic acid co-treated with mecoprop co-treated with acetochlor co-treated with 2,4-Dichlorophenoxyacetic Acid] results in increased expression of SERPINC1 mRNA (PMID 20566314)
- [Herbicides co-treated with 1-aminomethylphosphonic acid co-treated with mecoprop co-treated with acetochlor co-treated with 2,4-Dichlorophenoxyacetic Acid] results in increased expression of SERPING1 mRNA (PMID 20566314)
- [Herbicides co-treated with 1-aminomethylphosphonic acid co-treated with mecoprop co-treated with acetochlor co-treated with 2,4-Dichlorophenoxyacetic Acid] results in increased expression of SHMT2 mRNA (PMID 20566314)
- [Herbicides co-treated with 1-aminomethylphosphonic acid co-treated with mecoprop co-treated with acetochlor co-treated with 2,4-Dichlorophenoxyacetic Acid] results in increased expression of TBT-BP1 mRNA (PMID 20566314)
- [Herbicides co-treated with 1-aminomethylphosphonic acid co-treated with mecoprop co-treated with acetochlor co-treated with 2,4-Dichlorophenoxyacetic Acid] results in decreased expression of TPT1 mRNA (PMID 20566314)
- [Herbicides co-treated with 1-aminomethylphosphonic acid co-treated with mecoprop co-treated with acetochlor co-treated with 2,4-Dichlorophenoxyacetic Acid] results in increased expression of TRMT12 mRNA (PMID 20566314)
